Subunit: APC
Organism: Homo sapiens

Complexes listed under this subunit:
APC, ASAP1 [PDB; PDB:2rqu]
APC x2, PTPN13 x2 [PDB; PDB:7xty]
APC x3, ARHGEF4 x3 [PDB; PDB:3nmx, PDB:3nmz]
APC x6, DLG1 x6 [PDB; PDB:3rl7, PDB:3rl8, PDB:4g69]
SCRIB-APC complex: APC, SCRIB [CORUM; PMID 16611247]
APC x2 [PDB; PDB:1deb, PDB:3nmw, PDB:3t7u, PDB:5iz8]
SCRIB-APC complex: SCRIB, APC [Compleat; PMID 16611247]
APC-DLG4 complex: APC, DLG4 [CORUM, Compleat; PMID 9326658]
APC x6, AMER1 x6 [PDB, hu.MAP; PDB:4yk6, PDB:4yjl, PDB:4yje]
APC-IQGAP1 complex: APC, IQGAP1 [CORUM, Compleat; PMID 15572129]
HT_DM_Cluster282: APC2, APC, HMG20A, HMG20B [Compleat; PMID 22036573]
APC-IQGAP1-CLIP-170 complex: APC, CLIP1, IQGAP1 [CORUM, Compleat; PMID 15572129]
EB1-APC-mDia1 complex: DIAPH1, APC2, APC, MAPRE1, DIAPH3 [Compleat; PMID 15311282]
Beta-catenin destruction core complex, APC-AXIN2-GSK3A variant: APC, CSNK1A1, GSK3A, AXIN2 [ComplexPortal; PMID 23169527, 25200911, 14755292]